MNXR206089: reaction in the MetaNetX namespace

Reaction: Molybdate [side 1] + H(+) [side 1] + ADP [side 1] + phosphate [side 1] = Molybdate [side 2] + ATP [side 1] + H2O [side 1]
Mass and charge balanced. Transport between compartments.

The same reaction in each source database:
- VMH MOBDabc: Water [cytosol] + ATP [cytosol] + Molybdate [extracellular] => h [cytosol] + ADP [cytosol] + hydrogenphosphate [cytosol] + Molybdate [cytosol]
- VMH MOBDabcpp: Water [cytosol] + ATP [cytosol] + Molybdate [periplasm] => h [cytosol] + ADP [cytosol] + hydrogenphosphate [cytosol] + Molybdate [cytosol]
